Maleic Anhydrides
organism not stated, Comparative Toxicogenomics Database, MeSH D008299

Effects on cell and tissue processes:
- Maleic Anhydrides results in decreased surfactant homeostasis (PMID 38518839)
